MNXR119321: reaction in the MetaNetX namespace

Reaction: hydrogen sulfide + 2 H(+) + succinate = 4-oxo-4-sulfanylbutanoate + H2O
Mass and charge balanced.
Compounds:
- hydrogen sulfide (MNXM1366460; chebi:29919), HS, charge -1, SMILES [H][S-]
- H(+) (MNXM1; mnx:PROTON), H, charge 1, SMILES [H+]
- succinate (MNXM25; chebi:30031), C4H4O4, charge -2, SMILES O=C([O-])CCC(=O)[O-]
- 4-oxo-4-sulfanylbutanoate (MNXM147836; metacycM:CPD-16593), C4H5O3S, charge -1, SMILES O=C([O-])CCC(=O)S
- H2O (WATER; mnx:WATER), H2O, charge 0, SMILES [H]O[H]
EC numbers: 3.13.1

The same reaction in each source database:
- MetaCyc RXN-15369: 4-oxo-4-sulfanylbutanoate + H2O => succinate + hydrogen sulfide + H+
- ModelSEED rxn43773: H2O + 4-oxo-4-sulfanylbutanoate = Succinate + H+ + H2S
